C1a-C1b:*-C6a:C1c-C1c
KEGG reaction class RC00282 (atom-type changes at the reaction centre, the different atoms and the matched atoms)

[Substrate-product pairs]
* L-Alanine / L-Aspartate
* (S)-Malate / (S)-Lactate
* Carnitine / 2-Methylcholine

[Reactions]
* L-Aspartate <=> L-Alanine + CO2 (R00397)
* (S)-Malate <=> (S)-Lactate + CO2 (R11074)
* Carnitine <=> 2-Methylcholine + CO2 (R02398)

[Pathways]
* Alanine, aspartate and glutamate metabolism (rn00250)
* Pyruvate metabolism (rn00620)
* Metabolic pathways (rn01100)
* Microbial metabolism in diverse environments (rn01120)
* Biosynthesis of amino acids (rn01230)

[Orthologs]
* aspartate 4-decarboxylase [EC:4.1.1.12] (K09758)
* malolactic enzyme [EC:4.1.1.101] (K22212)
